References for The Spiropyran-Photoswitchable Ion Nanochannel (S-PIN) Family (TC 1.D.258)
============================================================

Chen, Y.F., V. Pruthi, L.R. Lee, Y.C. Liu, M.H. Chang, P. Théato, and J.T. Chen. (2024). Illuminating Biomimetic Nanochannels: Unveiling Macroscopic Anticounterfeiting and Photoswitchable Ion Conductivity via Polymer Tailoring. ACS Nano 18: 26948-26960.